# Elavl1 (ELAV like RNA binding protein 1)

Organism: Mus musculus
Source: PhosphoSitePlus regulatory sites

Modified sites with a known effect (2):
- S221 phosphorylation: QAQRFRFsPMGVDHM | function: molecular association, regulation; intracellular localization | process: transcription, induced | protein binding: Exportin-1 (induced); TNFSF13 (induced); ANP32A (induced) | other binding: RNA (induced) | PMID 30016500
- S318 phosphorylation: GDKILQVsFKTNKSH | function: molecular association, regulation | process: translation, induced | protein binding: MYH9 (induced) | note: association is RNA dependent;  Ang II mediated recruitment to polysomes | PMID 23921630

Protein type: RNA-binding
UniProt: P70372
